Organism: Brucella abortus biovar 1 (strain 9-941)

Sub-pathway: CMP-3-deoxy-D-manno-octulosonate from 3-deoxy-D-manno-octulosonate and CTP
Step 1 of 1: 3-deoxy-manno-octulosonate cytidylyltransferase, gene kdsB (BruAb1_0038), UniProt Q57FX6, EC 2.7.7.38
  3-deoxy-alpha-D-manno-oct-2-ulosonate + CTP = CMP-3-deoxy-beta-D-manno-octulosonate + diphosphate [RHEA:23448]
  Location: Cytoplasm
  Evidence for the pathway: by sequence model

Pathway: CMP-3-deoxy-D-manno-octulosonate biosynthesis (nucleotide-sugar biosynthesis) in Brucella abortus biovar 1 (strain 9-941).
